MNXR194306: long-chain fatty acid adenylase/transferase FadD26

Reaction: holo-[(phenol)carboxyphthiodiolenone synthase] (MNXM1090853) + ATP (MNXM3) + a long-chain fatty acid (MNXM726856) = a long-chain fatty acyl-[(phenol)carboxyphthiodiolenone synthase] (MNXM1135008) + diphosphate (MNXM11) + AMP (MNXM728294)
Not balanced or not checked.
Compounds:
- holo-[(phenol)carboxyphthiodiolenone synthase] (MNXM1090853; rheaG:14271)
- ATP (MNXM3; chebi:30616), C10H12N5O13P3, charge -4, SMILES NC1=NC=NC2=C1N=CN2[C@@H]1O[C@H](COP(=O)([O-])OP(=O)([O-])OP(=O)([O-])[O-])[C@@H](O)[C@H]1O
- a long-chain fatty acid (MNXM726856; chebi:57560), CO2*, charge -1, SMILES [*]C(=O)[O-]
- a long-chain fatty acyl-[(phenol)carboxyphthiodiolenone synthase] (MNXM1135008; rheaG:16648)
- diphosphate (MNXM11; chebi:33019), HO7P2, charge -3, SMILES [H]OP(=O)([O-])OP(=O)([O-])[O-]
- AMP (MNXM728294; chebi:456215), C10H12N5O7P, charge -2, SMILES NC1=NC=NC2=C1N=CN2[C@@H]1O[C@H](COP(=O)([O-])[O-])[C@@H](O)[C@H]1O
EC numbers: 6.2.1.59 (long-chain fatty acid adenylase/transferase FadD26)

The same reaction in each source database:
- Rhea 64660: holo-[(phenol)carboxyphthiodiolenone synthase] + a long-chain fatty acid + ATP = a long-chain fatty acyl-[(phenol)carboxyphthiodiolenone synthase] + AMP + diphosphate
